Pathway figure: NOTCH signaling in COVID-19: a central hub controlling genes, proteins, and cells that mediate SARS-CoV-2 entry, the inflammatory response, and lung regeneration
Paper: NOTCH signaling in COVID-19: a central hub controlling genes, proteins, and cells that mediate SARS-CoV-2 entry, the inflammatory response, and lung regeneration. Piyush Baindara, et al. Front Cell Infect Microbiol. 2022;12:928704. PMC9386183, F1

Caption: Proposed NOTCH signaling pathway effects on SARS-CoV-2 infection, modeled from . SARS-CoV-2 entry is mediated by the binding of the viral spike (S) glycoprotein to ACE2 and proteolytic cleavage at the S1/S2 site of the S glycoprotein by the host protease furin. ADAM17 regulates ACE2 levels on the plasma membrane by promoting ACE2 shedding. NOTCH signaling is a positive regulator of furin and a negative regulator of ADAM17 transcript, the latter due to induction of miRNA-145. GSIs are NOTCH inhibitors that may represent a possible therapeutic strategy to inhibit viral entry into cells by reducing furin and increasing ADAM17-mediated ACE2 shedding. NOTCH precursor is cleaved by furin in the Golgi apparatus to form a heterodimer of NOTCH extracellular domain (NECD), plus the remaining cleavage product containing within the NOTCH intracellular domain (NICD). This cleavage-induced heterodimer is exported to surface expression. Upon productive ligand engagement, NOTCH is cleaved by ADAM10 or ADAM17 and later cleaved by the gamma-secretase complex. Afterwards, liberated NICD translocates into the nucleus and interacts with the transcription factor CSL and the transcriptional co-activator MAML to regulate the transcription of NOTCH target genes, including furin, and miRNA-145.
